Pathway: LPS lipid A biosynthesis
Organism: Xanthomonas oryzae pv. oryzae (strain KACC10331 / KXO85)

Class: Bacterial outer membrane biogenesis

Member: Bifunctional protein GlmU, gene glmU (XOO0736), UniProt Q5H4Y0, EC 2.7.7.23, 2.3.1.157
  alpha-D-glucosamine 1-phosphate + acetyl-CoA = N-acetyl-alpha-D-glucosamine 1-phosphate + CoA + H(+) [RHEA:13725]
  N-acetyl-alpha-D-glucosamine 1-phosphate + UTP + H(+) = UDP-N-acetyl-alpha-D-glucosamine + diphosphate [RHEA:13509]
  Cofactors: Mg(2+)
  Location: Cytoplasm
  Function: Catalyzes the last two sequential reactions in the de novo biosynthetic pathway for UDP-N-acetylglucosamine (UDP-GlcNAc). The C-terminal domain catalyzes the transfer of acetyl group from acetyl coenzyme A to glucosamine-1-phosphate (GlcN-1-P) to produce N-acetylglucosamine-1-phosphate (GlcNAc-1-P), which is converted into UDP-GlcNAc by the transfer of uridine 5-monophosphate (from uridine 5-triphosphate), a reaction catalyzed by the N-terminal domain.
  Evidence for the pathway: by sequence model
Member: Lipid-A-disaccharide synthase, gene lpxB (XOO1964), UniProt Q5H1F3, EC 2.4.1.182
  a lipid X + a UDP-2-N,3-O-bis[(3R)-3-hydroxyacyl]-alpha-D-glucosamine = a lipid A disaccharide + UDP + H(+) [RHEA:67828]
  Function: Condensation of UDP-2,3-diacylglucosamine and 2,3-diacylglucosamine-1-phosphate to form lipid A disaccharide, a precursor of lipid A, a phosphorylated glycolipid that anchors the lipopolysaccharide to the outer membrane of the cell.
  Evidence for the pathway: by sequence model
Member: UDP-3-O-acylglucosamine N-acyltransferase, gene lpxD (XOO1967), UniProt Q5H1F0, EC 2.3.1.191
  a UDP-3-O-[(3R)-3-hydroxyacyl]-alpha-D-glucosamine + a (3R)-hydroxyacyl-[ACP] = a UDP-2-N,3-O-bis[(3R)-3-hydroxyacyl]-alpha-D-glucosamine + holo-[ACP] + H(+) [RHEA:53836]
  Evidence for the pathway: by sequence model
